Arginine and Proline Metabolism in Lactococcus lactis
Subsystem of Flahaut2013 - Genome-scale metabolic model of L.lactis (MG1363) (BioModels MODEL1310300000), a genome-scale metabolic model of Lactococcus lactis. It holds 5 reactions and 7 genes.

reaction | equation | compartment | EC | gene rule | PMID
ACODA: acetylornithine deacetylase | N2 Acetyl L ornithine + H2O → Acetate + L_Ornithine | cytoplasm | 3.5.1.14, 3.5.1.16 | llmg_0536 | -
OCBT: ornithine carbamoyltransferase | Carbamoyl_phosphate + L_Ornithine ⇌ L_Citrulline + H + Phosphate | cytoplasm | 2.1.3.3 | llmg_2312 or llmg_1754 | -
ARGTRS: Arginyl tRNA synthetase | L_Arginine + ATP + tRNA Arg → AMP + L Arginyl tRNA Arg + H + Diphosphate | cytoplasm | 6.1.1.19 | llmg_2314 | -
CBMK3: Carbamate kinase reversible | ATP + CO2 + Ammonium ⇌ ADP + Carbamoyl_phosphate + 2 H | cytoplasm | - | llmg_2310 or llmg_2309 | -
MTAN: methylthioadenosine nucleosidase | 5_Methylthioadenosine + H2O → 5 Methylthio D ribose + Adenine | cytoplasm | 3.2.2.16, 3.2.2.9 | llmg_2073 | -